flavin-dependent monooxygenase StaC
KEGG ortholog K20077
Symbol: staC
EC: 1.13.12.-

## Reactions catalysed
  Chromopyrrolate + 2 Oxygen + 2 NADH + 3 H+ <=> K-252c + 2 CO2 + 3 H2O + 2 NAD+ (R11121)

## Pathways
  Staurosporine biosynthesis (map00404)
  Metabolic pathways (map01100)
  Biosynthesis of secondary metabolites (map01110)

## Modules
  Staurosporine biosynthesis, tryptophan => staurosporine (M00805)

## Cross-references
  COG: COG0654

## References
  Howard-Jones AR and Walsh CT. Staurosporine and rebeccamycin aglycones are assembled by the oxidative action of StaP, StaC, and RebC on chromopyrrolic acid. J Am Chem Soc 128:12289-98 (2006) doi:10.1021/ja063898m
